Proposed signaling pathways for dicitrinone B-induced apoptosis in A375 cells
The Marine Fungal Metabolite, Dicitrinone B, Induces A375 Cell Apoptosis through the ROS-Related Caspase Pathway. Li Chen, et al. Mar Drugs. 2014 Apr;12(4):1939-1958. PMC4012433, F9

The proposed signaling pathways for dicitrinone B-induced apoptosis in A375 cells. The effect of apoptosis is most likely achieved through rapid ROS generation, which, at least in part, leads to mitochondrial membrane permeabilization and triggers the intrinsic apoptosis pathway, as well as the extrinsic apoptosis pathway.
